MNXR146011: phosphatidylinositol-3,4,5-trisphosphate 3-phosphatase

Reaction: 1-phosphatidyl-1D-myo-inositol 3,4,5-trisphosphate + H2O = a 1-phosphatidyl-1D-myo-inositol 4,5-bisphosphate + phosphate
Mass and charge balanced.
Compounds:
- 1-phosphatidyl-1D-myo-inositol 3,4,5-trisphosphate (MNXM726365; metacycM:PHOSPHATIDYLINOSITOL-345-TRIPHOSPHATE), C11H13O22P4*2, charge -7, SMILES [*]C(=O)OC[C@H](COP(=O)([O-])O[C@H]1[C@H](O)[C@@H](OP(=O)([O-])[O-])[C@H](OP(=O)([O-])[O-])[C@@H](OP(=O)([O-])[O-])[C@H]1O)OC([*])=O
- H2O (WATER; mnx:WATER), H2O, charge 0, SMILES [H]O[H]
- a 1-phosphatidyl-1D-myo-inositol 4,5-bisphosphate (MNXM732416; metacycM:PHOSPHATIDYL-MYO-INOSITOL-45-BISPHOSPHA), C11H14O19P3*2, charge -5, SMILES [*]C(=O)OC[C@H](COP(=O)([O-])O[C@@H]1[C@H](O)[C@H](O)[C@@H](OP(=O)([O-])[O-])[C@H](OP(=O)([O-])[O-])[C@H]1O)OC([*])=O
- phosphate (MNXM9; chebi:43474), HO4P, charge -2, SMILES [H]OP(=O)([O-])[O-]
EC numbers: 3.1.3.67 (phosphatidylinositol-3,4,5-trisphosphate 3-phosphatase)

The same reaction in each source database:
- MetaCyc 3.1.3.67-RXN: 1-phosphatidyl-1D-myo-inositol 3,4,5-trisphosphate + H2O => a 1-phosphatidyl-1D-myo-inositol 4,5-bisphosphate + phosphate
